Automatic matches of the figure's words to Homo sapiens gene names (unchecked): TRAF6, SRC, JUN, 100187907, RUNX2

Caption: RANK/RANKL/OPG pathway in fatty acids‐modulated bone metabolism. The well‐documented RANKL signalling pathway exerts essential role in osteoclastogenesis. RANKL binds to RANK on the surface of osteoclast precursor cells and activates three distinct downstream signalling pathways. The MAPK pathways characterized by downstream factors ERK, p38 and JNK play pivotal role in cell death and survival. The NF‐κB signalling pathway is activated following IκBα phosphorylation and degradation. The p50 and p65 subunits of NF‐κB are released and translocated into the nucleus to activate the transcription of target genes. The PI3K/mTOR pathway is also activated upon binding of RANKL to RANK, which triggers the activation of PDK1s and Akt leading to the inhibition of the TSC complex and subsequent mTORC1 formation. The mTORC1 phosphorylates S6K1 as well as 4E‐BP1, which further regulate protein synthesis, cell proliferation, angiogenesis and autophagy. However, mTORC2 acts as an essential modulator of actin cytoskeleton, cell survival and lipid metabolism. RANKL, receptor activator of nuclear kappa‐β ligand; TGF‐β, transforming growth factor β; JNK, c‐jun NH2‐terminal kinase; Akt, protein kinase B; S6Ks, S6 kinases; 4E‐BP1, 4E‐binding protein 1
Paper: Therapeutic potentials and modulatory mechanisms of fatty acids in bone. Minyue Bao, et al. Cell Prolif. 2020 Feb;53(2):e12735. PMC7046483, F3
Pathway figure: RANK/RANKL/OPG pathway in fatty acids‐modulated bone metabolism
